MetaCyc pathway class: Isoflavonoid Phytoalexin Biosynthesis

ModelSEED biochemistry holds 120 reactions in this class.

Broader classes: Isoflavonoid Biosynthesis; Phytoalexin Biosynthesis; Flavonoid Biosynthesis; Phenylpropanoid Derivative Biosynthesis; Secondary Metabolite Biosynthesis

Pathways whose reactions all fall in this class (21):
- (+)-pisatin biosynthesis (8 reactions)
- (-)-glycinol biosynthesis (8 reactions)
- (-)-maackiain biosynthesis (12 reactions)
- (-)-medicarpin biosynthesis (5 reactions)
- biochanin A conjugates interconversion (7 reactions)
- daidzein conjugates interconversion (7 reactions)
- formononetin biosynthesis (4 reactions)
- formononetin conjugates interconversion (7 reactions)
- genistein conjugates interconversion (7 reactions)
- glyceollin biosynthesis (8 reactions)
- isoflavonoid biosynthesis I (6 reactions)
- isoflavonoid biosynthesis II (15 reactions)
- kievitone biosynthesis (4 reactions)
- maackiain conjugates interconversion (7 reactions)
- medicarpin conjugates interconversion (7 reactions)
- phaseollin biosynthesis (2 reactions)
- superpathway of formononetin derivative biosynthesis (24 reactions)
- superpathway of isoflavonoids (via naringenin) (26 reactions)
- superpathway of pterocarpan biosynthesis (via daidzein) (19 reactions)
- superpathway of pterocarpan biosynthesis (via formononetin) (27 reactions)
- wighteone and luteone biosynthesis (7 reactions)